Cyclophosphamide (part 1 of 2)
Homo sapiens, Comparative Toxicogenomics Database, MeSH D003520

Cyclophosphamide results in increased expression of mRNA:
- ABHD3, ARHGDIB, AXL, B3GALNT2, CDKN1A, CEL, CRABP2, DPYSL4, EDA2R, EGR1, EMP1, EMP3, FLNC, GLS, GPR137B, IER5, ISG15, KRT80, LAMC2, LGALS7, MR1, NETO2, NRG1, PLAU, PROCR, RIPPLY3, SFN, SLC2A6, STMN3, STOM, TAP1, TNFRSF14, TNFSF9, TUBA4A (PMID 21527772)
- ALDH1A1, ALDH2, ANGPT1, CTSH, CTSL, DLC1, DZIP1, ERG, FSCN1, FYN, GLRB, GNG12, LGALS1, MAOA, MARCKS, PALM2AKAP2, PHLDA2, RAMP1, RBPMS, RRAS2, SPARC, TM4SF1 (PMID 17403535)
- ARHGEF26, EDNRB, GPR20, HLA-F, NT5C2, POLM, USP36 (PMID 20849824)
- BTG2, FBXW7, GADD45A, XPC (PMID 29445054)
- BCL2, CASP3, FKBPL (PMID 14503796)
- CXCL8 (PMID 29594315)
- CYP3A4 (PMID 18839173)
- HSPA1A (PMID 8917683)
- TMPRSS2 (PMID 32808185)
- TNFAIP3 (PMID 21873647)

Cyclophosphamide results in decreased expression of mRNA:
- ALOX5AP, ATF5, BIK, BPI, CA2, CASP1, CCR8, COX7A2, CST7, EPB41L2, F3, ICAM3, KBTBD11, MDFIC, MGMT, MS4A3, MX2, IL32, P2RY2, PRTN3, RNASE2, RRAGA, S100P, TEX30 (PMID 17403535)
- ATG3, GLOD4, IGFBP5, KCNQ4, LSG1, NPRL2, PAIP1, PARD3, RUNX3, SLIT1, ZNF671 (PMID 20849824)
- ACTB, CYP1B1 (PMID 12167460)
- PDCD4, TPD52 (PMID 21873647)
- ACE2 (PMID 32808185)
- APAF1 (PMID 29445054)
- CHAC1 (PMID 23824090)

Cyclophosphamide metabolite results in decreased expression of mRNA:
- ASNS, BCL6, BIRC3, CARS1, CD69, CEBPB, CHAC1, CSTA, DDIT3, DUSP10, EVI2A, FAM107B, FAS, GPR18, GPT2, HYLS1, ID2, IER3, IFRD1, ISL2, KIF21B, KRCC1, MTHFD2, NCOA7, NFE2L3, PELI1, SESN2, SGK1, SLC3A2, SLC43A1, SLC7A11, TM6SF1, TMEM267, TRIB3, UCP1, VEGFA, VLDLR, XAF1 (PMID 24356939)

Cyclophosphamide results in increased expression of protein:
- CCIN, DNAJB6, GAS2, GPX4, HNRNPK, PSMA5, RTEL1 (PMID 17475930)
- EDN1, NPPB, TNNI3 (PMID 17562616)
- DNMT1, KDM1A (PMID 22007908)
- ABCB1 (PMID 20041327)
- FSHB (PMID 6788612)
- HSPA1A (PMID 8917683)
- PAX5 (PMID 34658283)

Cyclophosphamide metabolite results in increased expression of mRNA:
- CD84, DNAJB1, DNAJB4, HMGCS1, HSPA1B, HSPA5, HSPH1, IDI1, NANOS1 (PMID 24356939)
- RRM2B (PMID 21704725)

Cyclophosphamide results in decreased expression of protein:
- BCL2, DNMT1, DNMT3B, HES1, JAG1, NOTCH1 (PMID 34658283)
- HMOX1 (PMID 19952508)

Cyclophosphamide results in increased cleavage of protein:
- CASP3 (PMID 34658283)
- PARP1 (PMID 17898787)

Cyclophosphamide results in decreased activity of protein:
- BCHE (PMID 4959505)

Cyclophosphamide results in decreased methylation of protein:
- DNMT1 (PMID 22007908)

Cyclophosphamide results in increased expression of:
- FAS (PMID 16166447)

Cyclophosphamide results in increased phosphorylation of protein:
- H2AX (PMID 32482060)

Cyclophosphamide results in increased activity of protein:
- NR1I2 (PMID 20041327)

Cyclophosphamide results in decreased methylation of gene:
- PAX5 (PMID 34658283)

Cyclophosphamide affects the expression of mRNA:
- SLC7A11 (PMID 23824090)

Cyclophosphamide metabolite results in increased mutagenesis of gene:
- TK1 (PMID 32087850)

Cyclophosphamide metabolite results in increased activity of protein:
- TP53 (PMID 20655369)

Cyclophosphamide results in increased mutagenesis of exon:
- TP53 (PMID 9610789)

Interactions in context:
- ABCB1 protein affects the susceptibility to [Cyclophosphamide co-treated with Methotrexate co-treated with Fluorouracil] (PMID 12576456)
- ABCB1 protein affects the susceptibility to [Fluorouracil co-treated with Epirubicin co-treated with Cyclophosphamide] (PMID 12576456)
- [Cyclophosphamide results in increased activity of NR1I2 protein] which results in increased expression of ABCB1 mRNA (PMID 20041327)
- NR1I2 protein promotes the reaction [Cyclophosphamide results in increased expression of ABCB1 protein] (PMID 20041327)
- ABCC1 protein affects the susceptibility to [Fluorouracil co-treated with Epirubicin co-treated with Cyclophosphamide] (PMID 12576456)
- ABCC1 protein results in decreased susceptibility to Cyclophosphamide (PMID 11778547)
- ABCG2 protein affects the susceptibility to [Fluorouracil co-treated with Epirubicin co-treated with Cyclophosphamide] (PMID 12576456)
- ADM protein affects the susceptibility to Cyclophosphamide (PMID 16217747)
- AGL protein affects the susceptibility to Cyclophosphamide (PMID 16217747)
- [Cyclophosphamide co-treated with Carmustine co-treated with Etoposide] results in decreased activity of ALAD protein (PMID 19162187)
- ALDH1A1 protein affects the susceptibility to Cyclophosphamide (PMID 18854779)
- ALDH1A1 protein results in decreased susceptibility to Cyclophosphamide (PMID 12513786)
- ALDH3A1 protein affects the susceptibility to Cyclophosphamide (PMID 18854779)
- AMFR mRNA affects the susceptibility to [Paclitaxel co-treated with Fluorouracil co-treated with Doxorubicin co-treated with Cyclophosphamide] (PMID 16896004)
- [Doxorubicin co-treated with Cyclophosphamide] affects the expression of BAG1 mRNA (PMID 16322899)
- BBS4 mRNA affects the susceptibility to [Paclitaxel co-treated with Fluorouracil co-treated with Doxorubicin co-treated with Cyclophosphamide] (PMID 16896004)
- [Melphalan co-treated with Thiotepa co-treated with Cyclophosphamide] results in decreased expression of BCHE protein (PMID 4672170)
- BCL2 protein inhibits the reaction [Cyclophosphamide results in increased activity of CASP3 protein] (PMID 11723234)
- BCL2 protein inhibits the reaction [Cyclophosphamide results in increased activity of CASP9 protein] (PMID 11723234)
- [Cladribine co-treated with Cyclophosphamide co-treated with Mitoxantrone] results in decreased expression of BCL2 protein (PMID 15582267)
- [Cladribine co-treated with Cyclophosphamide] results in decreased expression of BCL2 protein (PMID 15582267)
- Cyclophosphamide promotes the reaction [SGI-1027 results in decreased expression of BCL2 protein] (PMID 34658283)
- [Doxorubicin co-treated with Cyclophosphamide] affects the expression of BCL2 mRNA (PMID 16322899)
- [Doxorubicin co-treated with Dexamethasone co-treated with Vincristine co-treated with Cytarabine co-treated with Mercaptopurine co-treated with Methotrexate co-treated with Cyclophosphamide co-treated with Enzymes and Coenzymes] results in increased expression of BCL2 protein (PMID 21182165)
- PAX5 protein affects the reaction [Cyclophosphamide results in decreased expression of BCL2 protein] (PMID 34658283)
- SGI-1027 promotes the reaction [Cyclophosphamide results in decreased expression of BCL2 protein] (PMID 34658283)
- Valproic Acid inhibits the reaction [Cyclophosphamide results in decreased expression of BCL2 protein] (PMID 34658283)
- BDH1 protein affects the susceptibility to Cyclophosphamide (PMID 16217747)
- BECN1 mRNA affects the susceptibility to [Paclitaxel co-treated with Fluorouracil co-treated with Doxorubicin co-treated with Cyclophosphamide] (PMID 16896004)
- BTG3 mRNA affects the susceptibility to [Paclitaxel co-treated with Fluorouracil co-treated with Doxorubicin co-treated with Cyclophosphamide] (PMID 16896004)
- [Doxorubicin co-treated with Cyclophosphamide] affects the expression of BUB3 mRNA (PMID 16322899)
- CA12 mRNA affects the susceptibility to [Paclitaxel co-treated with Fluorouracil co-treated with Doxorubicin co-treated with Cyclophosphamide] (PMID 16896004)
- [Bortezomib co-treated with oblimersen co-treated with Cyclophosphamide] results in increased activity of CASP3 protein (PMID 16675587)
- CASP3 protein alternative form results in decreased susceptibility to Cyclophosphamide (PMID 17020986)
- Cyclophosphamide promotes the reaction [SGI-1027 results in increased cleavage of CASP3 protein] (PMID 34658283)
- Cyclophosphamide results in increased cleavage of and results in increased activity of CASP3 protein (PMID 17898787)
- PAX5 protein affects the reaction [Cyclophosphamide results in increased cleavage of CASP3 protein] (PMID 34658283)
- SGI-1027 promotes the reaction [Cyclophosphamide results in increased cleavage of CASP3 protein] (PMID 34658283)
- Valproic Acid inhibits the reaction [Cyclophosphamide results in increased cleavage of CASP3 protein] (PMID 34658283)
- CASP8 protein results in increased susceptibility to Cyclophosphamide metabolite (PMID 22010212)
- Cyclophosphamide metabolite results in increased expression of and results in increased cleavage of CASP8 protein (PMID 22010212)
- Cyclophosphamide results in increased cleavage of and results in increased activity of CASP8 protein (PMID 17898787)
- [Methotrexate results in increased expression of CASP8 protein] which results in increased susceptibility to Cyclophosphamide metabolite (PMID 22010212)
- Cyclophosphamide results in increased cleavage of and results in increased activity of CASP9 protein (PMID 17898787)
- Cyclophosphamide inhibits the reaction [lipopolysaccharide, E coli O55-B5 results in increased secretion of CCL2 protein] (PMID 36416909)
- Cyclophosphamide inhibits the reaction [lipopolysaccharide, E coli O55-B5 results in increased secretion of CCL3 protein] (PMID 36416909)
- [Doxorubicin co-treated with Cyclophosphamide] affects the expression of CDKN1B mRNA (PMID 16322899)
- CFI protein affects the susceptibility to Cyclophosphamide (PMID 16217747)
- COCH protein affects the susceptibility to Cyclophosphamide (PMID 16217747)
- CSF2 protein affects the activity of Cyclophosphamide (PMID 8349185)
- [Doxorubicin co-treated with Cyclophosphamide] affects the expression of CTNNBIP1 mRNA (PMID 16322899)
- CTNND2 mRNA affects the susceptibility to [Paclitaxel co-treated with Fluorouracil co-treated with Doxorubicin co-treated with Cyclophosphamide] (PMID 16896004)
- Cyclophosphamide inhibits the reaction [lipopolysaccharide, E coli O55-B5 results in increased secretion of CXCL8 protein] (PMID 36416909)
- Cyclophosphamide results in decreased expression of and results in decreased activity of CYP2B6 protein (PMID 12872138)
- [Cyclophosphamide results in increased activity of NR1I3 protein alternative form] which results in increased expression of CYP2B6 mRNA (PMID 17041008)
- CYP2B6 intron polymorphism affects the hydroxylation of Cyclophosphamide (PMID 17502835)
- CYP2B6 promoter polymorphism affects the hydroxylation of Cyclophosphamide (PMID 17502835)
- CYP2B6 protein polymorphism affects the activity of and affects the susceptibility to Cyclophosphamide (PMID 15248218)
- CYP2B6 protein results in increased hydroxylation of Cyclophosphamide (PMID 12872138, 16183265, 17502835)
- CYP2B6 protein results in increased metabolism of and results in increased susceptibility to Cyclophosphamide (PMID 25860621)
- CYP2B6 protein results in increased metabolism of Cyclophosphamide (PMID 15769884, 18212249, 18633247)
- CYP2B6 protein results in increased susceptibility to Cyclophosphamide (PMID 11389073, 12498089)
- CYP2B6 results in increased susceptibility to Cyclophosphamide (PMID 9766669)
- [Doxorubicin co-treated with Cyclophosphamide] affects the expression of CYP2B6 mRNA (PMID 16322899)
- POR promotes the reaction [CYP2B6 results in increased susceptibility to Cyclophosphamide] (PMID 9766669)
- POR protein promotes the reaction [CYP2B6 protein results in increased susceptibility to Cyclophosphamide] (PMID 10919648)
- CYP2C18 results in increased activity of Cyclophosphamide (PMID 9241661)
- CYP2C18 results in increased susceptibility to Cyclophosphamide (PMID 9766669)
- POR promotes the reaction [CYP2C18 results in increased susceptibility to Cyclophosphamide] (PMID 9766669)
- CYP2C19 gene polymorphism results in decreased metabolism of Cyclophosphamide (PMID 16116487)
- CYP2C19 protein polymorphism affects the activity of and affects the susceptibility to Cyclophosphamide (PMID 15248218)
- CYP2C19 protein results in increased hydroxylation of Cyclophosphamide (PMID 30500380)
- [CYP2C19 protein results in increased hydroxylation of Cyclophosphamide] which results in increased chemical synthesis of 4-hydroxycyclophosphamide (PMID 30500380)
- [CYP2C19 protein results in increased hydroxylation of Cyclophosphamide] which results in increased chemical synthesis of Acrolein (PMID 30500380)
- CYP2C19 protein results in increased metabolism of Cyclophosphamide (PMID 16116487)
- CYP2C19 protein results in increased susceptibility to Cyclophosphamide (PMID 30500380)
- CYP2C19 results in increased activity of Cyclophosphamide (PMID 9241661)
- CYP2C8 results in increased activity of Cyclophosphamide (PMID 9241661)
- CYP2C9 protein results in increased metabolism of Cyclophosphamide (PMID 11377097, 24819615)
- CYP2C9 protein results in increased susceptibility to Cyclophosphamide (PMID 10991840)
- CYP2C9 results in increased activity of Cyclophosphamide (PMID 9241661)
- [GSTM1 protein co-treated with CYP2C9 protein] results in increased susceptibility to [Busulfan co-treated with Cyclophosphamide] (PMID 28744217)
- Sulfaphenazole inhibits the reaction [CYP2C9 protein results in increased susceptibility to Cyclophosphamide] (PMID 10991840)
- CYP2D6 protein results in increased metabolism of Cyclophosphamide (PMID 11377097)
- [Cyclophosphamide results in increased activity of NR1I2 protein] which results in increased expression of CYP3A4 mRNA (PMID 17041008)
- CYP3A4 gene affects the susceptibility to [Carmustine co-treated with Cyclophosphamide co-treated with Cisplatin] (PMID 16087946)
- CYP3A4 gene polymorphism affects the susceptibility to Cyclophosphamide (PMID 16087946)
- CYP3A4 protein affects the metabolism of Cyclophosphamide (PMID 16087946)
- CYP3A4 protein results in increased hydroxylation of Cyclophosphamide (PMID 30500380)
- [CYP3A4 protein results in increased hydroxylation of Cyclophosphamide] which results in increased chemical synthesis of 4-hydroxycyclophosphamide (PMID 30500380)
- [CYP3A4 protein results in increased hydroxylation of Cyclophosphamide] which results in increased chemical synthesis of Acrolein (PMID 30500380)
- CYP3A4 protein results in increased metabolism of and results in increased susceptibility to Cyclophosphamide (PMID 25860621)
- CYP3A4 protein results in increased metabolism of Cyclophosphamide (PMID 11377097)
- CYP3A4 protein results in increased susceptibility to Cyclophosphamide (PMID 26718876, 30500380)
- CYP3A5 gene affects the susceptibility to [Carmustine co-treated with Cyclophosphamide co-treated with Cisplatin] (PMID 16087946)
- CYP3A5 gene polymorphism affects the susceptibility to Cyclophosphamide (PMID 16087946)
- CYP3A5 protein affects the metabolism of Cyclophosphamide (PMID 16087946)
- DDIT4 protein affects the susceptibility to Cyclophosphamide (PMID 16217747)
- Cyclophosphamide promotes the reaction [KDM1A protein results in decreased methylation of and results in decreased degradation of DNMT1 protein] (PMID 22007908)
- SGI-1027 promotes the reaction [Cyclophosphamide results in decreased expression of DNMT1 protein] (PMID 34658283)
- SGI-1027 promotes the reaction [Cyclophosphamide results in decreased expression of DNMT3B protein] (PMID 34658283)
- E2F3 mRNA affects the susceptibility to [Paclitaxel co-treated with Fluorouracil co-treated with Doxorubicin co-treated with Cyclophosphamide] (PMID 16896004)
- EGFR protein affects the susceptibility to [Cyclophosphamide co-treated with Doxorubicin co-treated with Fluorouracil] (PMID 15981280)
- [Doxorubicin co-treated with Cyclophosphamide] affects the expression of EIF1AX mRNA (PMID 16322899)
- [Doxorubicin co-treated with Cyclophosphamide] affects the expression of EIF4EBP1 mRNA (PMID 16322899)
- ELOVL2 protein affects the susceptibility to Cyclophosphamide (PMID 16217747)
- ERBB2 affects the susceptibility to [Doxorubicin co-treated with Cyclophosphamide co-treated with Docetaxel] (PMID 17010609)
- ERBB2 protein affects the susceptibility to [Cyclophosphamide co-treated with Doxorubicin co-treated with Docetaxel] (PMID 15834928)
- ERBB2 protein affects the susceptibility to [Cyclophosphamide co-treated with pirarubicin co-treated with Fluorouracil] (PMID 15940066)
- ERBB2 protein affects the susceptibility to [Fluorouracil co-treated with Doxorubicin co-treated with Cyclophosphamide] (PMID 9816327)
- ERBB2 protein affects the susceptibility to [Fluorouracil co-treated with Epirubicin co-treated with Cyclophosphamide] (PMID 16446318, 16682728)
- ERBB2 protein results in decreased susceptibility to [Cyclophosphamide co-treated with Thiotepa co-treated with Carboplatin] (PMID 16446318)
- ERBB4 mRNA affects the susceptibility to [Paclitaxel co-treated with Fluorouracil co-treated with Doxorubicin co-treated with Cyclophosphamide] (PMID 16896004)
- [Doxorubicin co-treated with Cyclophosphamide] results in increased expression of ESR1 mRNA (PMID 16322899)
- [Doxorubicin co-treated with Cyclophosphamide] results in increased expression of ESR2 mRNA (PMID 16322899)
- FAM234B mRNA affects the susceptibility to [Paclitaxel co-treated with Fluorouracil co-treated with Doxorubicin co-treated with Cyclophosphamide] (PMID 16896004)
- [Cyclophosphamide co-treated with cacalol] results in decreased expression of FAS protein (PMID 20665104)
- [Cyclophosphamide co-treated with NAc-Sar-Gly-Val-(d-allo-Ile)-Thr-Nva-Ile-Arg-ProNEt] results in increased expression of FAS (PMID 16166447)
- [Cyclophosphamide co-treated with NAc-Sar-Gly-Val-(d-allo-Ile)-Thr-Nva-Ile-Arg-ProNEt] results in increased expression of FASLG (PMID 16166447)
- FKBP1B protein affects the susceptibility to Cyclophosphamide (PMID 16217747)
- FNDC3B protein affects the susceptibility to Cyclophosphamide (PMID 16217747)
- GALC protein affects the susceptibility to Cyclophosphamide (PMID 16217747)
- GAMT mRNA affects the susceptibility to [Paclitaxel co-treated with Fluorouracil co-treated with Doxorubicin co-treated with Cyclophosphamide] (PMID 16896004)
- GFRA1 mRNA affects the susceptibility to [Paclitaxel co-treated with Fluorouracil co-treated with Doxorubicin co-treated with Cyclophosphamide] (PMID 16896004)
- GLS protein affects the susceptibility to Cyclophosphamide (PMID 16217747)
- Cyclophosphamide promotes the reaction [Antimony results in decreased expression of and results in increased degradation of GPX4 protein] (PMID 38097005)
- GSTA1 protein affects the metabolism of [Cyclophosphamide metabolite co-treated with Glutathione] (PMID 12516103)
- GSTM1 gene affects the susceptibility to [Carmustine co-treated with Cyclophosphamide co-treated with Cisplatin] (PMID 16087946)
- GSTP1 gene SNP results in increased susceptibility to [Carmustine co-treated with Doxorubicin co-treated with Cyclophosphamide co-treated with Melphalan] (PMID 12791655)
- [Doxorubicin co-treated with Cyclophosphamide] affects the expression of GTF3C1 mRNA (PMID 16322899)
- SGI-1027 promotes the reaction [Cyclophosphamide results in decreased expression of HES1 protein] (PMID 34658283)
- Valproic Acid inhibits the reaction [Cyclophosphamide results in decreased expression of HES1 protein] (PMID 34658283)
- PAX5 protein affects the reaction [Cyclophosphamide results in decreased expression of HES5 protein] (PMID 34658283)
- HOXA1 protein affects the susceptibility to Cyclophosphamide (PMID 16217747)
- HSPA2 protein affects the susceptibility to Cyclophosphamide (PMID 16217747)
- HSPA8 protein affects the susceptibility to Cyclophosphamide (PMID 16217747)
- [Cyclophosphamide co-treated with Ionomycin co-treated with Tetradecanoylphorbol Acetate] results in increased expression of IFNG mRNA (PMID 29594315)
- IGF2BP3 protein affects the susceptibility to Cyclophosphamide (PMID 16217747)
- IGFBP3 protein affects the susceptibility to Cyclophosphamide (PMID 16217747)
- IGFBP4 mRNA affects the susceptibility to [Paclitaxel co-treated with Fluorouracil co-treated with Doxorubicin co-treated with Cyclophosphamide] (PMID 16896004)
- Cyclophosphamide inhibits the reaction [lipopolysaccharide, E coli O55-B5 results in increased secretion of IL12B protein] (PMID 36416909)
- IL1A promoter polymorphism affects the susceptibility to Cyclophosphamide (PMID 16636934)
- [Doxorubicin co-treated with Cyclophosphamide] affects the expression of ILF3 mRNA (PMID 16322899)
- [Doxorubicin co-treated with Cyclophosphamide] affects the expression of IRS1 mRNA (PMID 16322899)
- PAX5 protein affects the reaction [Cyclophosphamide results in decreased expression of JAG1 protein] (PMID 34658283)
- SGI-1027 promotes the reaction [Cyclophosphamide results in decreased expression of JAG1 protein] (PMID 34658283)
- Valproic Acid inhibits the reaction [Cyclophosphamide results in decreased expression of JAG1 protein] (PMID 34658283)
- KDM4B mRNA affects the susceptibility to [Paclitaxel co-treated with Fluorouracil co-treated with Doxorubicin co-treated with Cyclophosphamide] (PMID 16896004)
